formaldehyde oxidation VI (H4MPT pathway) (MetaCyc pathway; reactions matched in BKMS-react)

- methenyltetrahydromethanopterin cyclohydrolase (EC 3.5.4.27): 5,10-methenyl-5,6,7,8-tetrahydromethanopterin + H2O = 5-formyl-5,6,7,8-tetrahydromethanopterin
   note: natural substrates
   ids: KEGG R03464; MetaCyc 3.5.4.27-RXN; BRENDA BR26119
- 5,6,7,8-tetrahydromethanopterin hydro-lyase (EC 4.2.1.147): 5,6,7,8-tetrahydromethanopterin + formaldehyde = 5,10-methylenetetrahydromethanopterin + H2O
   note: natural substrates
   ids: KEGG R08058; MetaCyc RXN-2882; SABIO-RK 12954; BRENDA BR51000
-  (EC 1.5.1): 5,10-methylene-tetrahydromethanopterin + NAD+ = 5,10-methenyltetrahydromethanopterin + NADH
   note: natural substrates
   ids: MetaCyc RXN-2883_WOP
- no enzyme assigned: 5-formyl-tetrahydromethanopterin + H2O = H+ + formate + tetrahydromethanopterin
   note: natural substrates
   ids: MetaCyc RXN-2884
-  (EC 1.5.1): 5,10-Methylenetetrahydromethanopterin + NADP+ <=> 5,10-Methenyltetrahydromethanopterin + NADPH
   note: natural substrates
   ids: KEGG R08059; MetaCyc RXN-2883
Gene names in square brackets are Swiss-Prot proteins with that EC number.